PRSS56 (Homo sapiens): relations recorded in Comparative Toxicogenomics Database

PRSS56 is affected by 2-palmitoylglycerol [PMID 37199045]; N-methyl-4-phenylpyridinium [PMID 32870474]; aldehyde [PMID 25014914]; butanal [PMID 26079696]; entinostat [PMID 32870474]; ivermectin [PMID 32959892]; pentanal [PMID 26079696]; propanal [PMID 26079696]; rotenone [PMID 29955902, 32870474]; sulforaphane [PMID 31838189]; ziram [PMID 32870474].